hydroxymethylbilane synthase (Porphobilinogen deaminase, hemC, UniProt P06983)

Organism: Escherichia coli K-12
Cofactors: dipyrromethane
EC: 2.5.1.61

Reactions catalysed
4 Porphobilinogen + Water => 4 Ammonium + Hydroxymethylbilane

Function
Involved in hydroxymethylbilane synthase activity. Tetrapolymerization of the monopyrrole PBG into the hydroxymethylbilane pre-uroporphyrinogen in several discrete steps.